Organism: Albidiferax ferrireducens (strain ATCC BAA-621 / DSM 15236 / T118) (Rhodoferax ferrireducens)

Sub-pathway: L-serine from 3-phospho-D-glycerate
Step 2 of 3: Phosphoserine aminotransferase, gene serC (Rfer_1570), UniProt Q21Y51, EC 2.6.1.52
  O-phospho-L-serine + 2-oxoglutarate = 3-phosphooxypyruvate + L-glutamate [RHEA:14329]
  4-(phosphooxy)-L-threonine + 2-oxoglutarate = (R)-3-hydroxy-2-oxo-4-phosphooxybutanoate + L-glutamate [RHEA:16573]
  Cofactors: pyridoxal 5'-phosphate
  Location: Cytoplasm
  Evidence for the pathway: by sequence model
Step 3 of 3: Phosphoserine phosphatase, gene serB (Rfer_1329), UniProt Q21YU0, EC 3.1.3.3
  O-phospho-L-serine + H2O = L-serine + phosphate [RHEA:21208] PMID:25848029
  O-phospho-D-serine + H2O = D-serine + phosphate [RHEA:24873] PMID:25848029
  Cofactors: Mg(2+)
  Evidence for the pathway: curator inference

Pathway: L-serine biosynthesis (amino-acid biosynthesis) in Albidiferax ferrireducens (strain ATCC BAA-621 / DSM 15236 / T118) (Rhodoferax ferrireducens).
